Caption: Plausible biosynthetic pathway to compound 1
Paper: Carascynol A, a hybrid of caryophyllane-type terpenoid and a C6 unit degraded by polyprenylated acylphloroglucinols from Hypericum ascyron. Ya-Li Hu, et al. Nat Prod Bioprospect. 2022 Dec;12(1):38. PMC9640506, S1
Pathway figure: Carascynol A, a hybrid of caryophyllane-type terpenoid and a C6 unit degraded by polyprenylated acylphloroglucinols from Hypericum ascyron
